GNA11: pathway-derived functional interactions
Reactome functional interaction network. Organism: Homo sapiens.

- GNA11 acts on [activation, catalysis] MAPK14.
- GNA11 acts on [activation] AKT1, ARF6, MAPK8, MAPKAP1, MLST8, MTOR, NFKB1, NFKBIA, PDPK1, PLCG1, PRR5, RELA, RICTOR, TRPC6.
- GNA11 acts on [catalysis, same complex, shared input] GNB1, GNG2.
- GNA11 acts on and is acted on by [activation, catalysis, same complex, shared input] PLCB1, PLCB2, PLCB3.
- GNA11 acts on and is acted on by [catalysis, same complex, shared input] OPRM1, PDYN, PLCB4, POMC.
- GNA11 acts on and is acted on by [catalysis, shared input] GNA14, GNA15, GNAQ.
- GNA11 inhibits (-) [inhibition] ARR3, ARRB2.
- GNA11 inhibits (-) and is acted on by [activation, inhibition] DNM1.
- GNA11 inhibits and is inhibited by (-) [inhibition, same complex, shared input] TBXA2R.
- GNA11 is acted on by [activation, catalysis, same complex, shared input] F2RL3.
- GNA11 is acted on by [activation, same complex, shared input] F2R, LPAR2, LPAR3, RGS18, RGS19, RGS2, RGS3.
- GNA11 is acted on by [activation] ESR1, ESR2, PRKACA.
- GNA11 is acted on by [catalysis, same complex, shared input] CYSLTR1, CYSLTR2, EDNRA, EDNRB, F2RL2.
- GNA11 is functionally linked, without direction, to [same complex, same reaction, shared input] P2RY2.
- GNA11 is functionally linked, without direction, to [same complex, shared input] ADRA1A, ADRA1B, ADRA1D, AGT, AGTR1, ANXA1, APP, ARHGEF25, AVP, AVPR1A, AVPR1B, BDKRB1, BDKRB2, BTK, CASR, CCK, CCKAR, CCKBR, CCL23, CHRM1, CHRM3, CHRM5, EDN1, EDN2, EDN3, F2, F2RL1, FFAR1, FFAR2, FFAR3, FFAR4, FPR2, GAST, GCG, GCGR, GHRL, GHSR, GNB2, GNB3, GNB4, GNRH1, GNRH2, GNRHR, GNRHR2, GPR132, GPR143, GPR17, GPR39, GPR4, GPR65, GPR68, GPRC6A, GRK2, GRK5, GRM1, GRM5, GRP, GRPR, HCRT, HCRTR1, HCRTR2, HRH1, HTR2A, HTR2B, HTR2C, KALRN, KISS1, KISS1R, KNG1, LPAR1, LPAR4, LPAR5, LPAR6, LTB4R, LTB4R2, MCHR1, MCHR2, MLN, MLNR, MT-RNR2, NHERF1, NMB, NMBR, NMS, NMU, NMUR1, NMUR2, NPFF, NPFFR1, NPFFR2, NPS, NPSR1, NTS, NTSR1, NTSR2, OPN4, OXT, OXTR, P2RY1, P2RY10, P2RY11, P2RY6, PIK3CA, PIK3R1, PMCH, PROK1, PROK2, PROKR1, PROKR2, PTAFR, PTGER1, PTGFR, QRFP, QRFPR, RGS1, RGS13, RGS16, RGS17, RGS21, RGS4, RGS5, S1PR2, S1PR3, SAA1, TAC1, TAC3, TACR1, TACR2, TACR3, TRH, TRHR, TRIO, UTS2, UTS2B, UTS2R, XCL1, XCL2, XCR1.
- GNA11 is functionally linked, without direction, to [same complex] GNB5, GNG10, GNG13, GNG3, GNG4, GNG5, GNG7, GNG8, GNGT1, GNGT2.
- GNA11 is functionally linked, without direction, to [same reaction] CHUK, IKBKB, IKBKG, PTK2, RAC1.
- GNA11 is functionally linked, without direction, to [shared input] PDCL.